Automatic matches of the figure's words to Homo sapiens gene names (unchecked): CGAS, IRF3, STAT6

Caption: Overview of nucleic acid immunotherapeutics that can activate the cGAS-STING signaling pathway. CDNs activate STING to produce type I IFNs that can be leveraged for cancer immunotherapy. Adapted with permission from ref . Copyright (2013) Elsevier Publishing Group.
Paper: Nucleic Acid Immunotherapeutics for Cancer. Tingting Shen, et al. ACS Appl Bio Mater. ;3(5):2838-2849. PMC7932307, F2
Pathway figure: Nucleic acid immunotherapeutics that can activate the cGAS-STING signaling pathway
